Organism: Lactobacillus helveticus DPC 4571
Source: RegPrecise 3
Regulator type: RNA regulatory element
Size: 2 genes in 1 operons
Method: comparative genomics reconstruction; positions are relative to the first gene's start codon

Regulated operons:
Operon rplJ-rplL
  Element: AATAACTGTAAATTC... at -163 (score 71)
  rplJ (lhv_0395): 50S ribosomal protein L10
  rplL (lhv_0396): LSU ribosomal protein L7/L12 (P1/P2)

Regulon: L10_leader regulon
Biological process: Ribosome biogenesis
Regulator family: RF00557
Regulog: L10_leader - Lactobacillaceae
